Compound: (-)-erythro-(2R,3R)-Dihydroxybutylamide
KEGG compound C11108
Also called: DBA

Properties
* Formula: C4H9NO3
* Exact mass: 119.0582
* Mol weight: 119.1192

Cross-references
* PubChem: 13290
* ChEBI: 182529 28598
* NIKKAJI: J2.719.368D
